L-methionine biosynthesis via de novo pathway in Burkholderia orbicola (strain AU 1054)

Class: Amino-acid biosynthesis

Sub-pathway: L-methionine from L-homocysteine (MetE route)
Step 1 of 1: 5-methyltetrahydropteroyltriglutamate--homocysteine methyltransferase, gene metE (Bcen_3081), UniProt Q1BQX8, EC 2.1.1.14
  5-methyltetrahydropteroyltri-L-glutamate + L-homocysteine = tetrahydropteroyltri-L-glutamate + L-methionine [RHEA:21196]
  Cofactors: Zn(2+)
  Function: Catalyzes the transfer of a methyl group from 5-methyltetrahydrofolate to homocysteine resulting in methionine formation.
  Evidence for the pathway: by sequence model

Sub-pathway: O-succinyl-L-homoserine from L-homoserine
Step 1 of 1: Homoserine O-succinyltransferase, gene metXS (Bcen_2485), UniProt Q1BSM1, EC 2.3.1.46
  L-homoserine + succinyl-CoA = O-succinyl-L-homoserine + CoA [RHEA:22008]
  Location: Cytoplasm
  Function: Transfers a succinyl group from succinyl-CoA to L-homoserine, forming succinyl-L-homoserine.
  Evidence for the pathway: by sequence model
